Pathway figure: ScRNA-seq of the OIR model identified a retinal vascular EC subpopulation associated with cellular senescence and ERS
Paper: Integrin β3 Promotes Retinal Neovascularization via Endoplasmic Reticulum Stress-Mediated Endothelial Cell Senescence. Yuanjie Qian, et al. Invest Ophthalmol Vis Sci. 2026 May;67(5). PMC13193211, F9
Possible Homo sapiens genes, matched automatically to the figure's text: ITGB3, EIF2A, ATF4, TNF

Caption: ScRNA-seq of the OIR model identified a retinal vascular EC subpopulation associated with cellular senescence and ERS. Hypoxia-driven ITGB3 activation triggers the PERK/eIF2α/ATF4 pathway, elevating p21, PAI-1, and SASP factors, which promote pathological neovascularization. Blocking ITGB3 suppresses this cascade and mitigates disease progression
